88 reactions in ModelSEED biochemistry, ordered through shared intermediates.

1. S-adenosyl-L-methionine carboxy-lyase [(5-deoxy-5-adenosyl)(3-aminopropyl)methylsulfonium-forming] (rxn00127): S-Adenosyl-L-methionine + H+ => CO2 + S-Adenosylmethioninamine. EC 4.1.1.50
2. S-adenosylmethioninamine:putrescine 3-aminopropyltransferase (rxn01406): Putrescine + S-Adenosylmethioninamine => H+ + 5-Methylthioadenosine + Spermidine. EC 2.5.1.16
3. Methylthioadenosine methylthioribohydrolase (rxn01021): H2O + 5-Methylthioadenosine <=> Adenine + 5-Methylthio-D-ribose. EC 3.2.2.16, 3.2.2.9; dG'0 -0.5 +/- 0.6 kcal/mol (eQuilibrator)
4. ATP:S5-methyl-5-thio-D-ribose 1-phosphotransferase (rxn02894): ATP + 5-Methylthio-D-ribose <=> ADP + H+ + methylthioribose-1-phosphate. EC 2.7.1.100; dG'0 -1.9 +/- 0.6 kcal/mol (eQuilibrator)
5. 5-Methylthio-5-deoxy-D-ribose-1-phosphate ketol-isomerase (rxn03057): methylthioribose-1-phosphate <=> methylthioribulose-1-phosphate. EC 5.3.1.23; dG'0 -0.8 +/- 0.6 kcal/mol (eQuilibrator)
6. S-methyl-5-thio-D-ribulose-1-phosphate hydro-lyase (rxn05104): methylthioribulose-1-phosphate => H2O + 2,3-diketo5-methylthio-1-phosphopentane. EC 4.2.1.109; dG'0 -8.6 +/- 0.3 kcal/mol (eQuilibrator)
7. 2,3-diketo-5-methylthiopentyl-1-phosphate keto---enol-isomerase (rxn05105): 2,3-diketo5-methylthio-1-phosphopentane <=> 2-Hydroxy-3-keto-5-methylthiopentenyl-1-phosphate. EC 3.1.3.77, 5.3.2.5; dG'0 3.6 +/- 0.2 kcal/mol (eQuilibrator)
8. 2-hydroxy-5-(methylthio)-3-oxopent-1-enyl phosphate phosphohydrolase (rxn05106): H2O + 2-Hydroxy-3-keto-5-methylthiopentenyl-1-phosphate => Phosphate + 1,2-dihydroxy-3-keto-5-methylthiopentene. EC 3.1.3.77, 3.1.3.87; dG'0 -8.0 +/- 0.5 kcal/mol (eQuilibrator)
9. 1,2-dihydroxy-5-(methylthio)pent-1-en-3-one:oxygen oxidoreductase (formate- and CO-forming) (rxn05091): O2 + 1,2-dihydroxy-3-keto-5-methylthiopentene => Formate + H+ + CO + 3-Methylthiopropionate. EC 1.13.11.53
10. S-adenosyl-L-methionine methylthioadenosine-lyase (1-aminocyclopropane-1-carboxylate-forming) (rxn00128): S-Adenosyl-L-methionine <=> H+ + 5-Methylthioadenosine + 1-Aminocyclopropane-1-carboxylate. EC 4.4.1.14
11. S-methyl-5'-thioadenosine:phosphate S-methyl-5-thio-alpha-D-ribosyl-transferase (rxn01022): Phosphate + 5-Methylthioadenosine <=> Adenine + methylthioribose-1-phosphate. EC 2.4.2.28; dG'0 2.6 +/- 0.0 kcal/mol (openTECR)
12. S-Adenosyl-L-homocysteine homocysteinylribohydrolase (rxn00143): H2O + S-Adenosyl-homocysteine <=> Adenine + S-Ribosylhomocysteine. EC 3.2.2.9; dG'0 -0.1 +/- 0.7 kcal/mol (eQuilibrator)
13. S-(5-deoxy-D-ribos-5-yl)-L-homocysteine homocysteine-lyase [(4S)-4,5-dihydroxypentan-2,3-dione-forming] (rxn14169): S-Ribosylhomocysteine => Homocysteine + N-(3-Oxododecanoyl)homoserine lactone. EC 4.4.1.21; dG'0 -3.5 +/- 0.7 kcal/mol (eQuilibrator)
14. S-Adenosyl-L-methionine:L-homocysteine S-methyltransferase (rxn00452): S-Adenosyl-L-methionine + Homocysteine <=> S-Adenosyl-homocysteine + L-Methionine + H+. EC 2.1.1.10
15. ATP:L-methionine S-adenosyltransferase (rxn00126): H2O + ATP + L-Methionine => Phosphate + PPi + S-Adenosyl-L-methionine. EC 2.5.1.6
16. S-Adenosyl-L-homocysteine hydrolase (rxn00141): H2O + S-Adenosyl-homocysteine <=> Homocysteine + Adenosine. EC 3.3.1.1; dG'0 8.3 +/- 0.0 kcal/mol (openTECR)
17. 5-Methyltetrahydrofolate:L-homocysteine S-methyltransferase (rxn00693): Homocysteine + 5-Methyltetrahydrofolate => L-Methionine + Tetrahydrofolate. EC 2.1.1.13
18. L-Methionine:oxygen oxidoreductase (deaminating) (rxn00450): H2O + O2 + L-Methionine => NH3 + H2O2 + 4-methylthio 2-oxobutyrate. EC 1.4.3.2
19. R07396 (rxn05108): L-Glutamate + 4-methylthio 2-oxobutyrate <=> 2-Oxoglutarate + L-Methionine. EC 2.6.1.5, 2.6.1.57; dG'0 2.0 +/- 0.5 kcal/mol (eQuilibrator)
20. L-methionine methanethiol-lyase (deaminating;2-oxobutanoate-forming) (rxn00456): H2O + L-Methionine <=> NH3 + 2-Oxobutyrate + MTTL. EC 4.4.1.11
21. L-cystathionine cysteine-lyase (deaminating; 2-oxobutanoate-forming) (rxn00742): H2O + Cystathionine <=> NH3 + L-Cysteine + 2-Oxobutyrate. EC 4.4.1.1
22. L-Cysteine hydrogen-sulfide-lyase (deaminating; pyruvate-forming) (rxn00566): H2O + L-Cysteine <=> NH3 + Pyruvate + H+ + H2S. EC 4.1.99.1, 4.4.1.1, 4.4.1.28, 4.4.1.8
23. O3-acetyl-L-serine:hydrogen-sulfide 2-amino-2-carboxyethyltransferase (rxn00649): H2S + O-Acetyl-L-serine => Acetate + L-Cysteine. EC 2.5.1.47, 2.5.1.65
24. L-cysteine:NAD+ oxidoreductase (rxn00644): NAD + 2 L-Cysteine <=> NADH + H+ + L-Cystine. EC 1.8.1.6; dG'0 3.1 +/- 1.5 kcal/mol (dGPredictor)
25. Glutathione:L-cystine oxidoreductase (rxn00826): 2 GSH + L-Cystine <=> 2 L-Cysteine + Oxidized glutathione. EC 1.8.4.4
26. L-Cysteine:oxygen oxidoreductase (rxn00645): O2 + L-Cysteine => H+ + 3-Sulfinoalanine. EC 1.13.11.20
27. 3-Sulfino-L-alanine 4-carboxy-lyase (rxn00624): H+ + 3-Sulfinoalanine <=> L-Alanine + Sulfur dioxide. EC 4.1.1.12
28. ATP:L-aspartate 4-phosphotransferase (rxn00337): ATP + L-Aspartate <=> ADP + 4-Phospho-L-aspartate. EC 2.7.2.4; dG'0 4.6 +/- 0.0 kcal/mol (openTECR)
29. L-Aspartate-4-semialdehyde:NADP+ oxidoreductase (phosphorylating) (rxn01643): NADP + Phosphate + L-Aspartate4-semialdehyde <=> NADPH + H+ + 4-Phospho-L-aspartate. EC 1.2.1.11; dG'0 -2.1 +/- 1.0 kcal/mol (openTECR)
30. acetyl-CoA:L-serine O-acetyltransferase (rxn00423): Acetyl-CoA + L-Serine <=> CoA + O-Acetyl-L-serine. EC 2.3.1.30; dG'0 -1.6 +/- 0.0 kcal/mol (openTECR)
31. O3-Acetyl-L-serine acetate-lyase (adding hydrogen sulfide) (rxn02246): H2S2O3 + O-Acetyl-L-serine <=> Acetate + H+ + S-sulfocysteine. EC 2.5.1.47, 2.5.1.48
32. L-Serine hydro-lyase (rxn00426): L-Serine <=> H2O + Dehydroalanine. EC 4.3.1.17
33. N-Formyl-L-methionine amidohydrolase (rxn00455): H2O + N-Formyl-L-methionine => Formate + L-Methionine. EC 3.5.1.31
34. L-methionine:oxidized-thioredoxin S-oxidoreductase (rxn06077): H2O + L-Methionine + trdox <=> L-Methionine S-oxide + trdrd. EC 1.8.4.13, 1.8.4.14
35. O-acetyl-L-homoserine acetate-lyase (L-homocysteine forming) (rxn06078): H2S2O3 + O-Acetyl-L-homoserine + trdrd <=> Acetate + H+ + Sulfite + Homocysteine + trdox
36. Trimethylaminoacetate:L-homosysteine S-methyltransferase (rxn02028): Homocysteine + BET => L-Methionine + Dimethylglycine. EC 2.1.1.5
37. glutathione:homocystine oxidoreductase (rxn00956): 2 GSH + Homocystine <=> Oxidized glutathione + 2 Homocysteine. EC 1.8.4.1
38. 5-Methyltetrahydropteroyltri-L-glutamate:L-homocysteine S-methyltransferase (rxn03052): Homocysteine + 5-Methyltetrahydropteroyltri-L-glutamate => L-Methionine + Tetrahydropteroyltri-L-glutamate. EC 2.1.1.14
39. L-Homoserine:NAD+ oxidoreductase (rxn01301): NAD + L-Homoserine <=> NADH + H+ + L-Aspartate4-semialdehyde. EC 1.1.1.3; dG'0 2.8 +/- 0.0 kcal/mol (openTECR)
40. L-homoserine:NADP+ oxidoreductase (rxn01302): NADP + L-Homoserine <=> NADPH + H+ + L-Aspartate4-semialdehyde. EC 1.1.1.3; dG'0 3.6 +/- 1.1 kcal/mol (openTECR)
41. Acetyl-CoA:L-homoserine O-acetyltransferase (rxn01303): Acetyl-CoA + L-Homoserine => CoA + O-Acetyl-L-homoserine. EC 2.3.1.31
42. O-acetyl-L-homoserine:hydrogen sulfide S-(3-amino-3-carboxypropyl)transferase (rxn00952): H2S + O-Acetyl-L-homoserine => Acetate + Homocysteine. EC 2.5.1.49, 4.2.99.10
43. L-serine hydro-lyase (adding homocysteine; L-cystathionine-forming) (rxn15167): L-Serine + Homocysteine <=> H2O + L-Cystathionine. EC 4.2.1.22; dG'0 -6.2 +/- 0.7 kcal/mol (eQuilibrator)
44. L-cystathionine L-homocysteine-lyase (deaminating; pyruvate-forming) (rxn15166): H2O + L-Cystathionine <=> NH3 + Pyruvate + Homocysteine. EC 4.4.1.8; dG'0 -0.5 +/- 0.7 kcal/mol (eQuilibrator)
45. D-cysteine sulfide-lyase (deaminating; pyruvate-forming) (rxn01365): NH3 + Pyruvate + H+ + H2S => H2O + D-Cysteine. EC 4.4.1.15
46. Succinyl-CoA:L-homoserine O-succinyltransferase (rxn01304): Succinyl-CoA + L-Homoserine => CoA + O-Succinyl-L-homoserine. EC 2.3.1.46
47. O-Succinyl-L-homoserine succinate-lyase (deaminating; 2-oxobutanoate-forming) (rxn00740): H2O + O-Succinyl-L-homoserine => NH3 + Succinate + H+ + 2-Oxobutyrate. EC 2.5.1.48, 4.3.1.-
48. CYSTAGLY-RXN (rxn30633): H2O + L-Cystathionine <=> NH3 + L-Cysteine + 2-Oxobutyrate
49. L-Cysteine:2-oxoglutarate aminotransferase (rxn00647): 2-Oxoglutarate + L-Cysteine <=> L-Glutamate + Mercaptopyruvate. EC 2.6.1.1, 2.6.1.3
50. 3-Mercaptolactate:NAD+ oxidoreductase (rxn02228): NAD + 3-Mercaptolactate <=> NADH + H+ + Mercaptopyruvate. EC 1.1.1.27; dG'0 6.4 +/- 0.3 kcal/mol (eQuilibrator)
51. L-cysteine:2-oxoglutarate aminotransferase (rxn15090): 2-Oxoglutarate + L-Cysteine <=> Mercaptopyruvate + DL-Glutamate. EC 2.6.1.1
52. L-cysteine:2-oxoglutarate aminotransferase (rxn15091): 2-Oxoglutarate + L-Cysteine <=> D-Glutamate + Mercaptopyruvate. EC 2.6.1.1
53. 3'-phosphoadenylyl sulfate:2-aminoacrylate C-sulfotransferase (rxn01759): Adenosine 3-5-bisphosphate + L-Cysteate => 3-phosphoadenylylsulfate + H+ + Dehydroalanine
54. (R)-2-hydroxyacid:NAD+ oxidoreductase (rxn03963): NAD + (S)-3-Sulfolactate <=> NADH + H+ + 3-Sulfopyruvate. EC 1.1.1.272, 1.1.1.310; dG'0 6.4 +/- 0.3 kcal/mol (eQuilibrator)
55. (R)-2-hydroxyacid:NAD+ oxidoreductase (rxn04934): NAD + (2R)-3-Sulfolactate <=> NADH + H+ + 3-Sulfopyruvate. EC 1.1.1.272, 1.1.1.337; dG'0 6.4 +/- 0.3 kcal/mol (eQuilibrator)
56. (R)-2-hydroxyacid:NADP+ oxidoreductase (rxn04935): NADP + (2R)-3-Sulfolactate <=> NADPH + H+ + 3-Sulfopyruvate. EC 1.1.1.272, 1.1.1.338; dG'0 6.4 +/- 0.3 kcal/mol (eQuilibrator)
57. L-cysteate:2-oxoglutarate aminotransferase (rxn01757): 2-Oxoglutarate + L-Cysteate <=> L-Glutamate + 3-Sulfopyruvate. EC 2.6.1.1; dG'0 -2.0 +/- 0.5 kcal/mol (eQuilibrator)
58. 3-sulfino-L-alanine:2-oxoglutarate aminotransferase (rxn01906): 2-Oxoglutarate + 3-Sulfinoalanine <=> L-Glutamate + 3-Sulfinopyruvate. EC 2.6.1.1; dG'0 -2.0 +/- 0.5 kcal/mol (eQuilibrator)
59. R04861 (rxn15497): H2O + 3-Sulfinopyruvate => Pyruvate + Sulfite
60. 3-Mercaptopyruvate:cyanide sulfurtransferase (rxn02229): Pyruvate + H2S2O3 => Sulfite + Mercaptopyruvate. EC 2.8.1.2
61. S-adenosyl-L-methionine:premithramycin-A3' C-methyltransferase (rxn04551): S-Adenosyl-L-methionine => S-Adenosyl-homocysteine + H+. EC 2.1.1.-
62. R00657 (rxn05885): H2O + Aminoacyl-L-methionine <=> L-Methionine. EC 3.4.13.12
63. S-Adenosyl-L-methionine:DNA (cytosine-5-)-methyltransferase (rxn06799): S-Adenosyl-L-methionine + DNA cytosine <=> S-Adenosyl-homocysteine + H+ + DNA 5-methylcytosine. EC 2.1.1.37
64. 3-sulfolactate bisulfite-lyase (rxn07449): 3-Sulfolactate => Pyruvate + Sulfite. EC 4.4.1.24
65. L-Cystine L-Cysteine-lyase (deaminating) (rxn01735): H2O + L-Cystine <=> NH3 + Pyruvate + Thiocysteine. EC 4.4.1.1, 4.4.1.8
66. L-cysteate bisulfite-lyase (deaminating) (rxn07450): H2O + L-Cysteate => NH3 + Pyruvate + Sulfite. EC 4.4.1.25
67. 3-sulfolactate bisulfite-lyase (rxn15695): (S)-3-Sulfolactate => Pyruvate + Sulfite. EC 4.4.1.24
68. 3-sulfolactate bisulfite-lyase (rxn15696): (2R)-3-Sulfolactate => Pyruvate + Sulfite. EC 4.4.1.24
69. L-cysteine hydrogen-sulfide-lyase (adding sulfite; L-cysteate-forming) (rxn00651): H+ + H2S + L-Cysteate => Sulfite + L-Cysteine. EC 4.4.1.10
70. 2-Amino-3-mercaptopropionic acid racemase (rxn00652): L-Cysteine => D-Cysteine. EC 5.1.1.10
71. Coenzyme A:oxidized-glutathione oxidoreductase (rxn01736): Sulfate + L-Cystine <=> L-Cysteine + S-sulfocysteine. EC 1.8.4.3
72. O-Acetyl-L-homoserine succinate-lyase (adding cysteine) (rxn02302): L-Cysteine + O-Acetyl-L-homoserine => Acetate + H+ + Cystathionine. EC 2.5.1.48
73. R02618 (rxn01905): H2O + NAD + 3-Sulfinoalanine <=> NADH + NH3 + H+ + 3-Sulfinopyruvate. EC 1.4.1.-; dG'0 8.0 +/- 0.5 kcal/mol (eQuilibrator)
74. S-adenosylmethioninamine:spermidine 3-aminopropyltransferase (rxn02061): Spermidine + S-Adenosylmethioninamine => H+ + 5-Methylthioadenosine + Spermine. EC 2.5.1.16, 2.5.1.22
75. 1-aminocyclopropane-1-carboxylate oxygenase (ethylene-forming) (rxn04992): O2 + L-Ascorbate + H+ + 1-Aminocyclopropane-1-carboxylate => 2 H2O + CO2 + HCN + Dehydroascorbate + Ethylene. EC 1.14.17.4
76. O-phospho-L-serine:hydrogen-sulfide 2-amino-2-carboxyethyltransferase (rxn05035): H+ + H2S + phosphoserine <=> Phosphate + L-Cysteine. EC 2.5.1.65
77. L-cysteine,glutathione:NADP+ oxidoreductase (disulfide-forming) (rxn05910): NADP + GSH + L-Cysteine <=> NADPH + H+ + S-Glutathionyl-L-cysteine. EC 1.8.1.10, 1.8.1.9; dG'0 3.1 +/- 1.5 kcal/mol (dGPredictor)
78. R04860 (rxn06800): Sulfate + S-Glutathionyl-L-cysteine <=> GSH + S-sulfocysteine. EC 1.8.4.3
79. 1,2-dihydroxy-5-(methylthio)pent-1-en-3-one:oxygen oxidoreductase (formate-forming) (rxn05092): O2 + 1,2-dihydroxy-3-keto-5-methylthiopentene => Formate + 2 H+ + 4-methylthio 2-oxobutyrate. EC 1.13.11.54
80. 5-(methylthio)-2,3-dioxopentyl-phosphate phosphohydrolase (isomerizing) (rxn05107): H2O + 2,3-diketo5-methylthio-1-phosphopentane => Phosphate + 1,2-dihydroxy-3-keto-5-methylthiopentene. EC 3.1.3.77; dG'0 -4.4 +/- 0.6 kcal/mol (eQuilibrator)
81. O4-succinyl-L-homoserine:hydrogen sulfide S-(3-amino-3-carboxypropyl)transferase (rxn05957): H2S + O-Succinyl-L-homoserine => Succinate + Homocysteine. EC 2.5.1.-, 2.5.1.48
82. O3-acetyl-L-serine:L-homocysteine S-(2-amino-2-carboxyethyl)transferase (rxn40142): Homocysteine + O-Acetyl-L-serine => Acetate + H+ + L-Cystathionine. EC 2.5.1.134
83. O-Succinyl-L-homoserine succinate-lyase (adding cysteine) (rxn15395): L-Cysteine + O-Succinyl-L-homoserine => Succinate + H+ + L-Cystathionine. EC 2.5.1.48, 4.2.99.9
84. RXN-721.d (rxn28338): L-Cysteine + O-Acetyl-L-homoserine => Acetate + H+ + L-Cystathionine
85. SULFOCYS-RXN.d (rxn34662): H2S2O3 + O-Acetyl-L-serine => Acetate + H+ + L-Selenocysteine. EC 2.5.1.144, 2.5.1.47
86. Coenzyme A:oxidized-glutathione oxidoreductase (rxn39341): L-Cysteine + L-Selenocysteine => Sulfate + L-Cystine
87. unnamed reaction (rxn39473): GSH + L-Selenocysteine => Sulfate + S-Glutathionyl-L-cysteine
88. unnamed reaction (rxn40216): L-Selenocysteine + Glutaredoxin <=> Sulfite + L-Cysteine + Glutaredoxin disulfide

The KEGG pathway above is Cysteine and methionine metabolism.